ZNF646
Organism: Homo sapiens
Identifier: O15015
Protein name: Zinc finger protein 646

Regulation collected from pathway and interaction resources:
FOXP3 (Forkhead box protein P3) regulates transcription of ZNF646 [HTRIdb; PMID 20554955]
Binding partners, no direction known: MDFI [HPRD, IntAct, SPIKE; PMID 16189514, 19060904, 16713569]; NINL [HPRD, SPIKE; PMID 16189514]; TRAF2 [HPRD, SPIKE; PMID 16189514, 16713569]; UBE2I [HPRD, SPIKE; PMID 16189514, 16713569]

Intercellular roles and location: intracellular